Relations of Homo sapiens ARR3 in Comparative Toxicogenomics Database, through Pathway Commons

ARR3 is affected by benzo[a]pyrene [PMID 27901495]; cadmium dichloride [PMID 26472689]; paracetamol [PMID 22230336]; silicon dioxide [PMID 25895662].